Data on one enzyme class from the literature (BRENDA) (part 2 of 9)
Reaction: Transfers a segment of a (1->4)-alpha-D-glucan chain to a primary hydroxy group in a similar glucan chain

Reaction and mechanism:
- 2 1,4-alpha-D-glucan = alpha-1,4-D-glucan-alpha-1,6-(alpha-1,4-D-glucan) + H2O (interchain mechanism); Zea mays [Hernandez 2008]

Natural substrates and products:
- Multiple isoforms of starch branching enzyme-I exist in wheat. Lack of the major SBE-I isoform does not alter starch phenotype; Triticum aestivum [Regina 2004]
- a fatal form of glycogen storage disease IV affects Norwegian Florest Cat, in which striated muscles and the nervous system are primarily affected, while the liver remains unaffected. This form of GSD IV is caused by a 6.1-kb deletion that eliminates exon 12 of the feline GBE1 gene; Felis catus [Fyfe 1997]
- differences in properties between isoforms of SBE are not the main factors that determine the polymodal distribution of branch lengths in amylopectin; Pisum sativum [Tomlinson 1997]
- each branching enzyme isoform is involved in a different phase of glycogen synthesis; Streptomyces coelicolor, Streptomyces coelicolor A3(2) [Bruton 1995]
- each isoform of the Q-enzyme plays a distinct role in starch biosynthesis; Ipomoea batatas [Nakayama 1994]
- glycogen branching enzyme GBE1 mutation causing equine glycogen storage disease IV.A C to A substitution at base 102 results in a tyrosine (Y) to stop (X) mutation in codon 34 of exon of exon 1. All 11 affected foals are homozygous for the X34 allele, all 16 control horses are homozygous for the Y34 allele. Poorly branched glycogen, abnormal polysaccharide accumulation, lack of measurable GBE1 enzyme activity and immunodetectable GBE1 protein, coupled with the present observation of abundant GBE1 mRNA in affected foals, are consistent with the nonsense mutation in the 699 amino acid GBE1 protein; Equus caballus [Ward 2004]
- in absence of starch-branching enzyme IIb, the further absence of starch-branching enzyme Ia leads to increased branching; Zea mays [Yao 2004]
- no major difference in the amylose/amylopectin ratio is detectected by reducing the expression of SBE-I using antisense constructs; Triticum aestivum [Baga 1999]
- starch-branching enzyme and glycogen synthase work in a cyclically interdependent fashion; Zea mays [Seo 2002]
- the enzyme catalyzes starch branching by the cleavage of alpha(1->4) linkage and transfer in alpha(1->6) of the fragment in non-reducing position, but the enzyme also shows an additional alpha-4-glucanotransferase activity not described so far for a member of the GH13 family. The enzyme is able to transfer alpha(1->4)-linked-glucan in C4 position (instead of C6 position for the branching activity) of a glucan to create new alpha(1->4) linkages yielding to the elongation of linear chains subsequently used for further branching, overview; Rhodothermus marinus [Roussel 2012]
- the enzyme is responsible for the formation of the alpha-1,6 linkages in the glycogen molecule; Escherichia coli [Hilden 2000]
- the glycogen branching enzyme from Vibrio vulnificus transfers short side chains (DP 3-5) significantly greater than any other bacterial glycogen branching enzyme. The N1-domain of the enzyme has a crucial role in the determination of the branching pattern of glycogen, degrees of polymerization in enzyme reaction products compared to enzymes from other origin, overview; Vibrio vulnificus, Vibrio vulnificus MO6-24/O [Jo 2015]
- additional information; comment, then products: starch structure in the two accessions, overview (not stated); Triticum monococcum [Wang 2015]
- amylopectin -> amylopectin containing alpha-1,6-glucosidic linkages; Geobacillus mahadia, Geobacillus mahadia Geo-05 [Mohtar 2016]
- glycogen -> glycogen containing alpha-1,6-glucosidic linkages; Parageobacillus thermoglucosidasius, Parageobacillus thermoglucosidasius STB02 [Liu 2017a]
- potato amylopectin type III -> potato amylopectin type III containing alpha-1,6-glucosidic linkages; Rhodothermus marinus, Parageobacillus thermoglucosidasius, Parageobacillus thermoglucosidasius STB02, Rhodothermus marinus STB05 [Xin 2019]
- potato amylose -> potato amylose containing alpha-1,6-glucosidic linkages; Geobacillus mahadia, Geobacillus mahadia Geo-05 [Mohtar 2016]
- soluble starch -> soluble starch containing alpha-1,6-glucosidic linkages; Geobacillus mahadia, Geobacillus mahadia Geo-05 [Mohtar 2016]
- starch -> starch containing alpha-1,6-glucosidic linkages; Parageobacillus thermoglucosidasius, Parageobacillus thermoglucosidasius STB02 [Liu 2017a]

Substrates and products:
- Starch synthase I activity in native PAGE without addition of glucans is dependent on at least one of the two branching enzyme isoforms active in Arabidopsis leaves. This interaction is most likely not based on a physical association of the enzymes. Chain length distribution patterns of the formed glucans are irrespective of enzyme isoforms origin and still independent of assay conditions. All starch synthase isoforms I-IV are able to interact with branching enzymes and form branched glucans, product analysis, overview; Arabidopsis thaliana [Brust 2014]
- The activities of the isozymes BEi, BEIIa and BEIIb with a linear glucan amylose decrease with a decrease in the molar size of amylose, and no activities of BEIIa and BEIIb are found when the degree of polymerization of amylose is lower than at least 80, whereas BEI had an activity with amylose of a degree of polymerization higher than approximately 50. Isoform BEIIb almost exclusively transfers chains with degree of polymerization of 7 and 6 while isoform BEIIa forms a wide range of short chains with degree of polymerization of 6 to around 15 from outer chains of amylopectin and amylose. Isoform BEI forms a variety of short chains and intermediate chains of a degree of polymerization below 40 by attacking not only outer chains but also inner chains of branched glucan. Isoforms BEIIa or BEIIb can only scarcely or can not attack inner chains, respectively; Oryza sativa [Nakamura 2010]
- a minimal chain length of ten glucosyl units is required for the donor substrate to be recognized by Rhodothermus marinus branching enzyme that essentially produces branches with a degree of polymerization of 3-8. The enzyme preferentially creates new branches by intermolecular mechanism. Branched glucans define better substrates for the enzyme leading to the formation of hyper-branched particles of 30-70 nm in diameter, dextrins. The enzyme catalyzes an additional alpha-4-glucanotransferase activity; Rhodothermus marinus [Roussel 2012]
- chain-length distribution and branch linkage frequence of the 3 isoenymes; Zea mays [Seo 2002]
- cyclodextrins neither serve as donors nor as acceptors; Anaerobranca gottschalkii [Thiemann 2006]
- increased branching of the starch from maize and potato following BE treatment, short chains increase whereas the number of long chains decrease after BE treatment, molecular size distribution of branching enzyme-treated and control starch, granular structure, NMR analysis, overview; Rhodothermus marinus [Jensen 2013]
- interactions between rice SS isozymes and BE isozymes in the synthesis of unprimed glucan, overview; Oryza sativa [Nakamura 2014]
- interactions between rice starch synthase isozymes and branching enzyme isozymes in the synthesis of unprimed glucan, overview; Oryza sativa [Nakamura 2014]
- molecular weight distribution of starch, amylose and amylopectin, overview. SBE is the only enzyme that generates glucan branches, i.e. it is the only chain-stopping substance for branch growth, and as a consequence SBE has a significant effect on the final structure of the resulting starch; Zea mays [Li 2015]
- szubstrates are 0.5%, w/v of amylose, corn starch, potato starch, wheat starch and waxy corn starch, all gelatinized by a high temperature (121°C) and pressure (100 KPa) prior treatment. The recombinant enzyme shows the highest specificity to amylose. The recombinant enzyme can act on maize starch, and starch treated with TcGBE is observed to have a lower amylose content and molecular weight. Chain length distribution of amylopectin products by anion exchange chromatography; Thermomonospora curvata, Thermomonospora curvata DSM 43183 [Fan 2016]
- the Escherichia coli enzyme specifically forms the branch linkages at the third glucose residue from the reducing end of the acceptor chain. The enzyme recognizes the location of branching points in its acceptor chain during their branching reaction; Escherichia coli [Sawada 2014]
- the Synechococcus elongatus enzyme specifically forms the branch linkages at the third glucose residue from the reducing end of the acceptor chain. The enzyme recognizes the location of branching points in its acceptor chain during their branching reaction; Synechococcus elongatus, Synechococcus elongatus PCC 7942 [Sawada 2014]
- the branching activity of the enzyme contains both alpha-1,4 and alpha-1,6 linkages; Caldicellulosiruptor bescii, Caldicellulosiruptor bescii ATCC BAA-1888 [Park 2019]
- the branching enzyme converts any sizes of amyloses to a highly branched glucan with the same molecular size; Bacillus cereus [Takata 2005]
- the catalytic center is exclusively located in the central position of the enzyme; Zea mays [Kuriki 1997]
- the conserved Arg residue 384 plays an important role in the catalytic function but may not be directly involved in substrate binding; Zea mays [Libessart 1998]
- the enzyme forms SBE I and SBE II mainly branch the dextrins by intrachain branching; Solanum tuberosum [Rydberg 2001]
- the enzyme performs branching of amylose from Oryza sative starch, product identification and determination, overview; Bacillus subtilis, Bacillus subtilis 168 [Lee 2008a]
- the enzyme performs branching of two linear alpha-(1,4)-D-glucans substrates of degrees of polymerization about 150 and 6000, product identification by NMR and gel filtration, determination of chain-length distributions and hydrodynamic volume distributions, interchain mechanism, overview; Zea mays [Hernandez 2008]
- the recombinant isozyme is active with amylose or amylopectin, and is active against phosphorylase limit dextrin, in which outer branches are uniformly diminished to 4 glucose residues. Chain-length preference of reaction product of the recombinant isozymes, overview; Cyanobacterium sp., Cyanobacterium sp. NBRC 102756 [Suzuki 2015]
- two-step reaction mechanism for the amylase activity, i.e. 1-4 bond breakage, and isomerization, i.e. 1-6 bond formation, which occur in the same catalytic pocket; Mycobacterium tuberculosis, Mycobacterium tuberculosis H37Rv [Pal 2010]
- amylopectin -> ?; Oryctolagus cuniculus, Hordeum vulgare, Triticum aestivum, Parageobacillus thermoglucosidasius, Parageobacillus thermoglucosidasius STB02 [Gibson 1971, Regina 2010, Dai 2010, Ban 2020a]
- amylopectin -> ? (assay at 30°C, 20 min); Bacillus subtilis subsp. subtilis str. 168 [Le 2009]
- amylopectin -> ? (assay at 30°C, reaction terminated by heating at 95°C for 5 min); Oryza sativa [Vu 2008]
- amylopectin -> ? (assay at pH 7.5); Oryza sativa [Akasaka 2009]
- amylopectin -> ? (iodine assay); Deinococcus geothermalis, Deinococcus radiodurans, Deinococcus radiodurans R1 / ATCC 13939 / DSM 20539 [Palomo 2009]
- amylopectin -> ? (product: enzyme catalyzes cyclization of amylopectin, the amount of short chains with a degree of polymerization of 6-8 is significantly increased compared to reaction products of Bacillus stearothermophilus enzyme); Phaseolus vulgaris [Takata 2010]
- amylopectin -> ? (product: enzyme efficiently cyclizes the inner chain of amylopectin to degrade the molecule. The degradation stopps when the molecular mass of the product reaches about 150 kDa); Geobacillus stearothermophilus [Takata 2010]
- amylopectin -> ? (product: the amount of short chains with a degree of polymerization of 6-8 is significantly increased in the product of Bacillus cereus); Bacillus cereus [Takata 2010]
- amylopectin -> amylopectin containing alpha-1,6-glucosidic linkages; Oryza sativa, Parageobacillus thermoglucosidasius, Parageobacillus thermoglucosidasius STB02, Pyrococcus horikoshii, Caldicellulosiruptor bescii, Caldicellulosiruptor bescii ATCC BAA-1888, Pyrococcus horikoshii OT-3, Vibrio vulnificus [Nakamura 2010, Li 2016, Ban 2020b, Park 2019, Li 2019]
- amylopectin -> amylopectin containing alpha-1,6-glucosidic linkages (61.16% activity compared to amylose); Paenibacillus sp. SSG-1 [Xu 2016]
- amylopectin -> amylopectin with additional alpha-1,6-glucosidic linkages; Sorghum bicolor, Solanum tuberosum, Zea mays, Neurospora crassa, Escherichia coli [Boyer 1985, Praznik 1992, Boyer 1978, Matsumoto 1983, Boyer 1977, Borovsky 1975b, Drummond 1972]
- amylopectin -> amylopectin with additional alpha-1,6-glucosidic linkages (enzyme form SBE II is more active than enzyme form SBE I. The enzyme forms SBE I and SBE II mainly branch the dextrins by intrachain branching.The products of SBE I show distinct populations at DP11-12 and DP29-30. The products of enzyme form SBE II habe one, broader, population with a peak at DP13-14. An accumulation of 6-7 chains is seen with both isoforms); Solanum tuberosum [Rydberg 2001]
- amylopectin -> amylopectin with additional alpha-1,6-glucosidic linkages (the C-terminal regions of isoenzyme PvSBE1 and PvSBE2 have different roles in branching enzyme activity. The C-terminal region of PvSBE1 confers specificity to amylose while that of PvSBE2 confers specificity to the transfer of short chains); Phaseolus vulgaris [Ito 2004]
- amylopectin -> amylopectin with additional alpha-1,6-glucosidic linkages (the enzyme cyclizes the B-chain which connects the cluster structures of amylopectin. The product, highly branched cyclic dextrin, has a ring structure with DPw 50 and non-cyclic chains with an average unit chain length of 16 connected to the ring); Aquifex aeolicus [Takata 2003]
- amylopectin -> amylopectin with additional alpha-1,6-glucosidic linkages (the wild-type enzyme transfers mainly chains with a degree of polymerization of 8-14, the mutant enzyme DELTA1-112 transfers a greater propertion of chains with higher degree of polymerization, 15-20. Mutant DELTA1-63 and mutant DELTA1-83 have an intermediate pattern of transferred chains, 10-20. A progressive shortening of the N-terminus leads to a gradual increase in the length of the transferred chains); Escherichia coli [Devillers 2003]
- amylopectin -> highly branched cyclic dextrin; Phaseolus vulgaris, Geobacillus stearothermophilus, Bacillus cereus [Takata 2010]
- amylose -> ?; Hordeum vulgare, Oryza sativa, Parachlorella kessleri, Parageobacillus thermoglucosidasius, Parageobacillus thermoglucosidasius STB02 [Regina 2010, Sawada 2009, Ban 2020a]
- amylose -> ? (assay at 30°C, 20 min); Bacillus subtilis subsp. subtilis str. 168 [Le 2009]
- amylose -> ? (assay at 30°C, reaction terminated by heating at 95°C for 5 min); Oryza sativa [Vu 2008]
- amylose -> ? (assay at pH 30°C, pH 8.0); Synechocystis sp. PCC 6803 [Lee 2008b]
- amylose -> ? (assay at pH 5.0, 37°C); Streptococcus mutans [Kim 2008]
- amylose -> ? (assay at pH 7.0, 30°C for 90 min); Vigna radiata [Ko 2009]
- amylose -> ? (assay at pH 7.5); Oryza sativa [Akasaka 2009]
- amylose -> ? (branching assay, at pH 8.0, reaction stopped by boiling for 5 min); Deinococcus geothermalis, Deinococcus radiodurans, Deinococcus radiodurans R1 / ATCC 13939 / DSM 20539 [Palomo 2009]
- amylose -> ? (dinitrosalicylate method, assay at pH 6.0, 70°C); Rhodothermus marinus [Yoon 2008]
- amylose -> ? (the glycogen branching enzyme catalyzes the formation of alpha-1,6-branching points during glycogenesis by cleaving alpha-1,4 bonds and making new alpha-1,6 bonds. In the wild type enzyme, the degree of polymerization of the reaction products has peaks ranging from 7 to 12, while the loop-truncated mutant enzyme has peaks in the range of degree of polymerization of 10 to 13, indicating that the chain lengths of the reaction products are slightly longer than that of the wild type enzyme. The flexible loop is associated with the catalytic process of GH57 glycogen branching enzymes and plays an important role in the branching activity and the variable lengths of the branches); Pyrococcus horikoshii OT3 [Na 2017]
- amylose -> amylose containing alpha-1,6-glucosidic linkages; Sorghum bicolor, Solanum tuberosum, Oryza sativa, Oryctolagus cuniculus, Zea mays, Mycobacterium tuberculosis, Mycobacterium tuberculosis H37Rv, Parageobacillus thermoglucosidasius, Parageobacillus thermoglucosidasius STB02, Caldicellulosiruptor bescii, Caldicellulosiruptor bescii ATCC BAA-1888 [Boyer 1985, Blennow 1991, Praznik 1992, Smyth 1988, Drummond 1972, Illingworth Brown 1966, Libessart 1998, Kuriki 1997, Seo 2002, Pal 2010, Nakamura 2010, Li 2016, Ban 2020b, Park 2019, Ban 2017, Ban 2018]
- amylose -> amylose containing alpha-1,6-glucosidic linkages (100% activity); Paenibacillus sp. SSG-1 [Xu 2016]
- amylose -> amylose containing alpha-1,6-glucosidic linkages (at 35°C the enzyme does not act rapidly on such chains unless they are about 40 glucose units or more in length, at 4°C the minimum length falls to about 10); Solanum tuberosum [Borovsky 1975a]
- amylose -> amylose containing alpha-1,6-glucosidic linkages (enzyme SBE I is more active than enzyme SBE II. The enzyme forms SBE I and SBE II mainly branch the dextrins by intrachain branching. The products of SBE I show distinct populations at DP11-12 and DP29-30. The products of enzyme form SBE II have one, broader, population with a peak at DP13-14. An accumulation of 6-7 chains is seen with both isoforms); Solanum tuberosum [Rydberg 2001]
- amylose -> amylose containing alpha-1,6-glucosidic linkages (initially the three isoenzymes BE I, BE IIa and BE IIb produce chains of various sizes, DP approximately 8 to 200. Isoenzyme BE I preferentially transfers longer chains than isoenzyme IIa and IIb); Zea mays [Takeda 1993]

Enzyme: EC 2.4.1.18: 1,4-alpha-glucan branching enzyme.
Protein:
- SBE1 (Q01401); Oryza sativa [Vu 2008, Noguchi 2011]
- SBE1 (Q01401) (isoform branching enzyme I); Oryza sativa [Chaen 2012]
- SBE1 (Q01401) (isozymes BEIIa and BEIIb; SBE1 (Q01401): isozyme BEI); Oryza sativa [Nakamura 2014]
- SBE1 (Q01401), sbe2 (Q40733), Q6H6P8 (SBE1 (Q01401): isozyme BEI; sbe2 (Q40733): isozyme BEIIa; Q6H6P8: isozyme BEIIb); Oryza sativa [Sawada 2014]
- SBE1 (Q08047); Zea mays, Zea mays CG102 [Makhmoudova 2014]
- Sbe2a (O24421); Zea mays [Hernandez 2008]
- Sbe2a (O24421) (isozyme SBEIIa); Zea mays [Li 2015]
- Sbe2a (O24421), O81387; Zea mays [Yao 2004, Zhao 2015]
- sbeI (Q7XZK6) (Golf cultivar); Hordeum vulgare [Mutisya 2003]
- sbeII (Q4VUI1); Vigna radiata [Ko 2009]
- sbeIIb (Q7G0S2), sbeIIa (Q9ZTB7) (sbeIIb (Q7G0S2): multiple isoforms: starch-branching enzymes IIa and starch-branching enzymes IIb; sbeIIa (Q9ZTB7): multiple isoforms: starch-branching enzymes IIa and starch-branching enzymes IIb); Hordeum vulgare [Sun 1998]
- sbeIIb (Q7XZK7) (Kari-Mtama1 cultivar); Sorghum bicolor [Mutisya 2003]
- sbeIIb (Q9ZTB6), sbeIIa (Q9ZTB7); Hordeum vulgare [Regina 2010]
- TK1436 (Q5JDJ7) (TK1436 encodes a protein of 675 aa; hyperthermophilic archaeon); Thermococcus kodakarensis [Murakami 2006]
- TK1436 (Q5JDJ7) (member of family GH57); Thermococcus kodakarensis [Santos 2011]

References:
[Boyer 1985] Boyer, C.D. Soluble starch synthases and starch branching enzymes from developing seeds of sorghum (1985), Phytochemistry, 24, 15-18.
[Blennow 1991] Blennow, A.; Johansson, G. Isolation of a Q-enzyme with Mr 103000 from potato tubers (1991), Phytochemistry, 30, 437-444.
[Takeda 1993] Takeda, Y.; Guan, H.P.; Preiss, J. Branching of amylose by the branching isoenzymes of maize endosperm (1993), Carbohydr. Res., 240, 253-263.
[Praznik 1992] Praznik, W.; Rammesmayer, G.; Spies, T. Characterization of the 1,4-alpha-D-glucan-branching 6-glycosyltransferase by in vitro synthesis of branched starch polysaccharides (1992), Carbohydr. Res., 227, 171-182.
[Boyer 1978] Boyer, C.D.; Preiss, J. Multiple forms of 1,4-alpha-D-glucan, 1,4-alpha-D-glucan-6-glycosyl transferase from developing Zea mays L. kernels (1978), Carbohydr. Res., 61, 321-334.
[Borovsky 1975a] Borovsky, D.; Smith, E.E.; Whelan, W.J. The mechanism of branching enzyme action and its influence on the structure of amylopectin (1975), Biochem. Soc. Trans., 3, 48-49.
[Smyth 1988] Smyth, D.A. Some properties of starch branching enzyme from indica rice endosperm (Oryzae sativa L.) (1988), Plant Sci., 57, 1-8.
[Matsumoto 1983] Matsumoto, A.; Kamata, T.; Matsuda, K. Biosynthesis of glycogen in Neurospora crassa. Purification and properties of the branching enzyme (1983), J. Biochem., 94, 451-458.
[Boyer 1977] Boyer, C.; Preiss, J. Biosynthesis of bacterial glycogen. Purification and properties of the Escherichia coli b alpha-1,4-glucan: alpha-1,4-glucan 6-glycosyltansferase (1977), Biochemistry, 16, 3693-3699.
[Borovsky 1975b] Borovsky, D.; Smith, E.E.; Whelan, W.J. Purification and properties of potato 1,4-alpha-D-glucan:1,4-alpha-D-glucan 6-alpha-(1,4-alpha-glucano)-transferase. Evidence against a dual catalytic function in amylose-branching enzyme (1975), Eur. J. Biochem., 59, 615-625.
[Drummond 1972] Drummond, G.S.; Smith, E.E.; Whelan, W.J. Purification and properties of potato alpha-1,4-glucan. alpha-1,4-Glucan 6-glycosyltransferase (Q-enzyme) (1972), Eur. J. Biochem., 26, 168-176.
[Gibson 1971] Gibson, W.B.; Illingworth Brown, B.; Brown, D.H. Studies of glycogen branching enzyme. Preparation and properties of alpha-1,4-glucan- alpha-1,4-glucan 6-glycosyltransferase and its action on the characteristic polysaccharide of the liver of children with Type IV glycogen storage disease (1971), Biochemistry, 10, 4253-4262.
[Illingworth Brown 1966] Illingworth Brown, B.; Brown, D.H. alpha-1,4-Glucan:alpha-1,4-glucan 6-glycosyltransferase from mammalian muscle (1966), Methods Enzymol., 8, 395-403.
[Takata 2003] Takata, H.; Ohdan, K.; Takaha, T.; Kuriki, T.; Okada, S. Properties of branching enzyme from hyperthermophilic bacterium, Aquifex aeolicus, and its potential for production of highly-branched cyclic dextrin (2003), J. Appl. Glycosci., 50, 15-20.
[Bruton 1995] Bruton, C.J.; Plaskitt, K.A.; Chater, K.F. Tissue-specific glycogen branching isoenzymes in a multicellular prokaryote, Streptomyces coelicolor A3(2) (1995), Mol. Microbiol., 18, 89-99.
[Libessart 1998] Libessart, N.; Preiss, J. Arginine residue 384 at the catalytic center is important for branching enzyme II from maize endosperm (1998), Arch. Biochem. Biophys., 360, 135-141.
[Tomlinson 1997] Tomlinson, K.L.; Lloyd, J.R.; Smith, A.M. Importance of isoforms of starch-branching enzyme in determining the structure of starch in pea leaves (1997), Plant J., 11, 31-43.
[Rydberg 2001] Rydberg, U.; Andersson, L.; Andersson, R.; Aman, P.; Larsson, H. Comparison of starch branching enzyme I and II from potato (2001), Eur. J. Biochem., 268, 6140-6145.
[Kuriki 1997] Kuriki, T.; Stewart, D.C.; Preiss, J. Construction of chimeric enzymes out of maize endosperm branching enzymes I and II: activity and properties (1997), J. Biol. Chem., 272, 28999-29004.
[Hilden 2000] Hilden, I.; Leggio, L.L.; Larsen, S.; Poulsen, P. Characterization and crystallization of an active N-terminally truncated form of the Escherichia coli glycogen branching enzyme (2000), Eur. J. Biochem., 267, 2150-2155.
[Seo 2002] Seo, B.S.; Kim, S.; Scott, M.P.; Singletary, G.W.; Wong, K.S.; James, M.G.; Myers, A.M. Functional interactions between heterologously expressed starch-branching enzymes of maize and the glycogen synthases of Brewer's yeast (2002), Plant Physiol., 128, 1189-1199.
[Nakayama 1994] Nakayama, S.; Nakamura, Y. Purification and some properties of starch branching enzyme (Q-enzyme) from tuberous root of sweet potato (1994), Physiol. Plant., 91, 763-769.
[Fyfe 1997] Fyfe, J.C.; Kurzhals, R.L.; Henthorn, P.S.; Patterson, D.F. Feline glycogenosis type IV is caused by a complex rearrangement deleting 6 kb of the branching enzyme gene and an exon (1997), Am. J. Hum. Genet., 61, A251.
[Devillers 2003] Devillers, C.H.; Piper, M.E.; Ballicora, M.A.; Preiss, J. Characterization of the branching patterns of glycogen branching enzyme truncated on the N-terminus (2003), Arch. Biochem. Biophys., 418, 34-38.
[Regina 2004] Regina, A.; Kosar-Hashemi, B.; Li, Z.; Rampling, L.; Cmiel, M.; Gianibelli, M.C.; Konik-Rose, C.; Larroque, O.; Rahman, S.; Morell, M.K. Multiple isoforms of starch branching enzyme-I in wheat: Lack of the major SBE-I isoform does not alter starch phenotype (2004), Funct. Plant Biol., 31, 591-601.
[Mutisya 2003] Mutisya, J.; Sathish, P.; Sun, C.; Andersson, L.; Ahlandsberg, S.; Baguma, Y.; Palmqvist, S.; Odhiambo, B.; Aman, P.; Jansson, C. Starch branching enzymes in sorghum (Sorghum bicolor) and barley (Hordeum vulgare): comparative analyses of enzyme structure and gene expression (2003), J. Plant Physiol., 160, 921-930.
[Ward 2004] Ward, T.L.; Valberg, S.J.; Adelson, D.L.; Abbey, C.A.; Binns, M.M.; Mickelson, J.R. Glycogen branching enzyme (GBE1) mutation causing equine glycogen storage disease IV (2004), Mamm. Genome, 15, 570-577.
[Sun 1998] Sun, C.; Sathish, P.; Ahlandsberg, S.; Deiber, A.; Jansson, C. The two genes encoding starch-branching enzymes IIa and IIb are differentially expressed in barley (1998), Plant Physiol., 118, 37-49.
[Yao 2004] Yao, Y.; Thompson, D.B.; Guiltinan, M.J. Maize starch-branching enzyme isoforms and amylopectin structure. In the absence of starch-branching enzyme IIb, the further absence of starch-branching enzyme Ia leads to increased branching (2004), Plant Physiol., 136, 3515-3523.
[Ito 2004] Ito, H.; Hamada, S.; Isono, N.; Yoshizaki, T.; Ueno, H.; Yoshimoto, Y.; Takeda, Y.; Matsui, H. Functional characteristics of C-terminal regions of starch-branching enzymes from developing seeds of kidney bean (Phaseolus vulgaris L.) (2004), Plant Sci., 166, 1149-1158.
[Baga 1999] Baga, M.; Repellin, A.; Demke, T.; et al. Wheat starch modification through biotechnology. (1999), Starch, 51, 111-116.
[Thiemann 2006] Thiemann, V.; Saake, B.; Vollstedt, A.; Schaefer, T.; Puls, J.; Bertoldo, C.; Freudl, R.; Antranikian, G. Heterologous expression and characterization of a novel branching enzyme from the thermoalkaliphilic anaerobic bacterium Anaerobranca gottschalkii (2006), Appl. Microbiol. Biotechnol., 72, 60-71.
[Takata 2005] Takata, H.; Kato, T.; Takagi, M.; Imanaka, T. Cyclization reaction catalyzed by Bacillus cereus branching enzyme, and the structure of cyclic glucan produced by the enzyme from amylose (2005), J. Appl. Glycosci., 52, 359-365.
[Murakami 2006] Murakami, T.; Kanai, T.; Takata, H.; Kuriki, T.; Imanaka, T. A novel branching enzyme of the GH-57 family in the hyperthermophilic archaeon Thermococcus kodakaraensis KOD1 (2006), J. Bacteriol., 188, 5915-5924.
[Lee 2008a] Lee, C.K.; Le, Q.T.; Kim, Y.H.; Shim, J.H.; Lee, S.J.; Park, J.H.; Lee, K.P.; Song, S.H.; Auh, J.H.; Lee, S.J.; Park, K.H. Enzymatic synthesis and properties of highly branched rice starch amylose and amylopectin cluster (2008), J. Agric. Food Chem., 56, 126-131.
[Hernandez 2008] Hernandez, J.M.; Gaborieau, M.; Castignolles, P.; Gidley, M.J.; Myers, A.M.; Gilbert, R.G. Mechanistic investigation of a starch-branching enzyme using hydrodynamic volume SEC analysis (2008), Biomacromolecules, 9, 954-965.
[Palomo 2009] Palomo, M.; Kralj, S.; van der Maarel, M.J.; Dijkhuizen, L. The unique branching patterns of Deinococcus glycogen branching enzymes are determined by their N-terminal domains (2009), Appl. Environ. Microbiol., 75, 1355-1362.
[Takata 2010] Takata, H.; Akiyama, T.; Kajiura, H.; Kakutani, R.; Furuyashiki, T.; Tomioka, E.; Kojima, I.; Kuriki, T. Application of branching enzyme in starch processing (2010), Biocatal. Biotransform., 28, 60-63.
[Vu 2008] Vu, N.T.; Shimada, H.; Kakuta, Y.; Nakashima, T.; Ida, H.; Omori, T.; Nishi, A.; Satoh, H.; Kimura, M. Biochemical and crystallographic characterization of the starch branching enzyme I (BEI) from Oryza sativa L (2008), Biosci. Biotechnol. Biochem., 72, 2858-2866.
[Akasaka 2009] Akasaka, T.; Vu, N.T.; Chaen, K.; Nishi, A.; Satoh, H.; Ida, H.; Omori, T.; Kimura, M. The action of rice branching enzyme I (BEI) on starches (2009), Biosci. Biotechnol. Biochem., 73, 2516-2518.
[Le 2009] Le, Q.; Lee, C.; Kim, Y.; Lee, S.; Zhang, R.; Withers, S.; Kim, Y.; Auh, J.; Park, K. Amylolytically-resistant tapioca starch modified by combined treatment of branching enzyme and maltogenic amylase (2009), Carbohydr. Polym., 75, 9-14.
[Kim 2008] Kim, E.; Ryu, S.; Bae, H.; Huong, N.; Lee, S. Biochemical characterisation of a glycogen branching enzyme from Streptococcus mutans: Enzymatic modification of starch (2008), Food Chem., 110, 979-984.
[Ko 2009] Ko, Y.T.; Chung, P.S.; Shih, Y.C.; Chang, J.W. Cloning, characterization, and expression of mungbean (Vigna radiata L.) starch branching enzyme II cDNA in Escherichia coli (2009), J. Agric. Food Chem., 57, 871-879.
[Regina 2010] Regina, A.; Kosar-Hashemi, B.; Ling, S.; Li, Z.; Rahman, S.; Morell, M. Control of starch branching in barley defined through differential RNAi suppression of starch branching enzyme IIa and IIb (2010), J. Exp. Bot., 61, 1469-1682.
[Lee 2008b] Lee, B.H.; Yoo, Y.H.; Ryu, J.H.; Kim, T.J.; Yoo, S.H. Heterologous expression and characterization of glycogen branching enzyme from Synechocystis sp. PCC6803 (2008), J. Microbiol. Biotechnol., 18, 1386-1392.
[Yoon 2008] Yoon, S.A.; Ryu, S.I.; Lee, S.B.; Moon, T.W. Purification and characterization of branching specificity of a novel extracellular amylolytic enzyme from marine hyperthermophilic Rhodothermus marinus (2008), J. Microbiol. Biotechnol., 18, 457-464.
[Sawada 2009] Sawada, T.; Francisco, P.B.; Aihara, S.; Utsumi, Y.; Yoshida, M.; Oyama, Y.; Tsuzuki, M.; Satoh, H.; Nakamura, Y. Chlorella starch branching enzyme II (BEII) can complement the function of BEIIb in rice endosperm (2009), Plant Cell Physiol., 50, 1062-1074.
[Dai 2010] Dai, Z. Activities of enzymes involved in starch synthesis in wheat grains differing in starch content (2010), Russ. J. Plant Physiol., 57, 74-78.
[Chaen 2012] Chaen, K.; Noguchi, J.; Omori, T.; Kakuta, Y.; Kimura, M. Crystal structure of the rice branching enzyme I (BEI) in complex with maltopentaose (2012), Biochem. Biophys. Res. Commun., 424, 508-511.
[Roussel 2012] Roussel, X.; Lancelon-Pin, C.; Vikso-Nielsen, A.; Rolland-Sabate, A.; Grimaud, F.; Potocki-Veronese, G.; Buleon, A.; Putaux, J.L.; DHulst, C. Characterization of substrate and product specificity of the purified recombinant glycogen branching enzyme of Rhodothermus obamensis (2012), Biochim. Biophys. Acta, 1830, 2167-2177.
[Noguchi 2011] Noguchi, J.; Chaen, K.; Vu, N.T.; Akasaka, T.; Shimada, H.; Nakashima, T.; Nishi, A.; Satoh, H.; Omori, T.; Kakuta, Y.; Kimura, M. Crystal structure of the branching enzyme I (BEI) from Oryza sativa L with implications for catalysis and substrate binding (2011), Glycobiology, 21, 1108-1116.
[Pal 2010] Pal, K.; Kumar, S.; Sharma, S.; Garg, S.K.; Alam, M.S.; Xu, H.E.; Agrawal, P.; Swaminathan, K. Crystal structure of full-length Mycobacterium tuberculosis H37Rv glycogen branching enzyme: insights of N-terminal beta-sandwich in substrate specificity and enzymatic activity (2010), J. Biol. Chem., 285, 20897-20903.
[Nakamura 2010] Nakamura, Y.; Utsumi, Y.; Sawada, T.; Aihara, S.; Utsumi, C.; Yoshida, M.; Kitamura, S. Characterization of the reactions of starch branching enzymes from rice endosperm (2010), Plant Cell Physiol., 51, 776-794.
[Santos 2011] Santos, C.; Tonoli, C.; Trindade, D.; Betzel, C.; Takata, H.; Kuriki, T.; Kanai, T.; Imanaka, T.; Arni, R.; Murakami, M. Structural basis for branching-enzyme activity of glycoside hydrolase family 57: Structure and stability studies of a novel branching enzyme from the hyperthermophilic archaeon Thermococcus kodakaraensis KOD1 (2011), Proteins, 79, 547-557.
[Sawada 2014] Sawada, T.; Nakamura, Y.; Ohdan, T.; Saitoh, A.; Francisco, P.B.; Suzuki, E.; Fujita, N.; Shimonaga, T.; Fujiwara, S.; Tsuzuki, M.; Colleoni, C.; Ball, S. Diversity of reaction characteristics of glucan branching enzymes and the fine structure of alpha-glucan from various sources (2014), Arch. Biochem. Biophys., 562, 9-21.
[Jensen 2013] Jensen, S.; Larsen, F.; Bandsholm, O.; Blennow, A. Stabilization of semi-solid-state starch by branching enzyme-assisted chain-transfer catalysis at extreme substrate concentration (2013), Biochem. Eng. J., 72, 1-10.
[Suzuki 2015] Suzuki, R.; Koide, K.; Hayashi, M.; Suzuki, T.; Sawada, T.; Ohdan, T.; Takahashi, H.; Nakamura, Y.; Fujita, N.; Suzuki, E. Functional characterization of three (GH13) branching enzymes involved in cyanobacterial starch biosynthesis from Cyanobacterium sp. NBRC 102756 (2015), Biochim. Biophys. Acta, 1854, 476-484.
[Jo 2015] Jo, H.J.; Park, S.; Jeong, H.G.; Kim, J.W.; Park, J.T. Vibrio vulnificus glycogen branching enzyme preferentially transfers very short chains: N1 domain determines the chain length transferred (2015), FEBS Lett., 589, 1089-1094.
[Makhmoudova 2014] Makhmoudova, A.; Williams, D.; Brewer, D.; Massey, S.; Patterson, J.; Silva, A.; Vassall, K.A.; Liu, F.; Subedi, S.; Harauz, G.; Siu, K.W.; Tetlow, I.J.; Emes, M.J. Identification of multiple phosphorylation sites on maize endosperm starch branching enzyme IIb, a key enzyme in amylopectin biosynthesis (2014), J. Biol. Chem., 289, 9233-9246.
[Nakamura 2014] Nakamura, Y.; Aihara, S.; Crofts, N.; Sawada, T.; Fujita, N. In vitro studies of enzymatic properties of starch synthases and interactions between starch synthase I and starch branching enzymes from rice (2014), Plant Sci., 224, 1-8.
[Zhao 2015] Zhao, Y.; Li, N.; Li, B.; Li, Z.; Xie, G.; Zhang, J. Reduced expression of starch branching enzyme IIa and IIb in maize endosperm by RNAi constructs greatly increases the amylose content in kernel with nearly normal morphology (2015), Planta, 241, 449-461.
[Li 2015] Li, C.; Wu, A.; Go, R.; Malouf, J.; Turner, M.; Malde, A.; Mark, A.; Gilbert, R. The characterization of modified starch branching enzymes: toward the control of starch chain-length distributions (2015), PLoS ONE, 10, e0125507.
[Brust 2014] Brust, H.; Lehmann, T.; DHulst, C.; Fettke, J. Analysis of the functional interaction of Arabidopsis starch synthase and branching enzyme isoforms reveals that the cooperative action of SSI and BEs results in glucans with polymodal chain length distribution similar to amylopectin (2014), PLoS ONE, 9, e102364.
[Wang 2015] Wang, X.; Ma, J.; Wang, C.; Zhang, L.; Wang, J.; Liu, Y.; Qi, P.; Wei, Y.; Zheng, Y.; Jiang, Q. Characterization of starch branching enzyme I (SBE I) gene in two Triticum monococcum accessions with different starch content (2015), Starch Staerke, 67, 663-672.
[Fan 2016] Fan, Q.; Xie, Z.; Zhan, J.; Chen, H.; Tian, Y. A glycogen branching enzyme from Thermomonospora curvata: characterization and its action on maize starch (2016), Starch Staerke, 68, 355-364.
[Na 2017] Na, S.; Park, M.; Jo, I.; Cha, J.; Ha, N. Structural basis for the transglycosylase activity of a GH57-type glycogen branching enzyme from Pyrococcus horikoshii (2017), Biochem. Biophys. Res. Commun., 484, 850-856 .
[Ban 2020a] Ban, X.; Li, C.; Zhang, Y.; Gu, Z.; Cheng, L.; Hong, Y.; Li, Z. Importance of C-terminal extension in thermophilic 1,4-alpha-glucan branching enzyme from Geobacillus thermoglucosidans STB02 (2020), Appl. Biochem. Biotechnol., 190, 1010-1022 .
[Li 2016] Li, W.; Li, C.; Gu, Z.; Qiu, Y.; Cheng, L.; Hong, Y.; Li, Z. Retrogradation behavior of corn starch treated with 1,4-alpha-glucan branching enzyme (2016), Food Chem., 203, 308-313 .
[Ban 2020b] Ban, X.; Wu, J.; Kaustubh, B.; Lahiri, P.; Dhoble, A.S.; Gu, Z.; Li, C.; Cheng, L.; Hong, Y.; Tong, Y.; Li, Z. Additional salt bridges improve the thermostability of 1,4-alpha-glucan branching enzyme (2020), Food Chem., 316, 126348 .
[Xu 2016] Xu, Q.; Cao, Y.; Ma, X.; Liu, L.; Wu, H.; Song, T.; Xu, H.; Qiao, D.; Cao, Y. Purification and characterization of a novel glycogen branching enzyme from Paenibacillus sp. SSG-1 and its application in wheat bread making (2016), Food Sci. Technol. Res., 22, 655-664 .
[Park 2019] Park, I.; Park, M.; Yoon, N.; Cha, J. Comparison of the structural properties and nutritional fraction of corn starch treated with thermophilic GH13 and GH57 alpha-glucan branching enzymes (2019), Foods, 8, 452 .
[Ban 2017] Ban, X.; Dhoble, A.S.; Li, C.; Zhang, Y.; Gu, Z.; Cheng, L.; Hong, Y.; Li, Z. Potassium and sodium ions enhance the activity and thermostability of 1,4-alpha-glucan branching enzyme from Geobacillus thermoglucosidasius in the presence of glycerol (2017), Int. J. Biol. Macromol., 102, 712-717 .
[Ban 2018] Ban, X.; Liu, Y.; Zhang, Y.; Gu, Z.; Li, C.; Cheng, L.; Hong, Y.; Dhoble, A.S.; Li, Z. Thermostabilization of a thermophilic 1,4-alpha-glucan branching enzyme through C-terminal truncation (2018), Int. J. Biol. Macromol., 107, 1510-1518 .
[Xin 2019] Xin, C.; Ban, X.; Gu, Z.; Li, C.; Cheng, L.; Hong, Y.; Li, Z. Non-classical secretion of 1,4-alpha-glucan branching enzymes without signal peptides in Escherichia coli (2019), Int. J. Biol. Macromol., 132, 759-765 .
[Li 2019] Li, L.; Su, L.; Hu, F.; Chen, S.; Wu, J. Recombinant expression and characterization of the glycogen branching enzyme from Vibrio vulnificus and its application in starch modification (2019), Int. J. Biol. Macromol., 155, 987-994 .
[Liu 2017a] Liu, Y.; Li, C.; Gu, Z.; Xin, C.; Cheng, L.; Hong, Y.; Li, Z. Alanine 310 is important for the activity of 1,4-alpha-glucan branching enzyme from Geobacillus thermoglucosidans STB02 (2017), Int. J. Biol. Macromol., 97, 156-163 .
[Mohtar 2016] Mohtar, N.S.; Abdul Rahman, M.B.; Raja Abd Rahman, R.N.; Leow, T.C.; Salleh, A.B.; Mat Isa, M.N. Expression and characterization of thermostable glycogen branching enzyme from Geobacillus mahadia Geo-05 (2016), PeerJ, 4, e2714 .